Caption: AMPK stimulates autophagy by phosphorylation of ULK1 at the Ser377 and Ser777. mTOR signaling pathway inhibits autophagy by phosphorylation of ULK1 at the Ser757. AMPK indirectly activates autophagy by suppressing mTORC1 via its phosphorylation at Ser722 and Ser792. AMPK, AMP-activated protein kinase; ULK1, unc-51 like autophagy activating kinase; mTOR, mechanistic target of rapamycin; mTORC1, mTOR complex 1.
Paper: Autophagy Modulators: Mechanistic Aspects and Drug Delivery Systems. Shima Tavakol, et al. Biomolecules. 2019 Oct;9(10):530. PMC6843293, F1
Pathway figure: AMPK stimulates autophagy by phosphorylation of ULK1 at the Ser377 and Ser777
